Organism: Kineococcus radiotolerans (strain ATCC BAA-149 / DSM 14245 / SRS30216)

Member: Pyridoxal 5'-phosphate synthase subunit PdxT, gene pdxT (Krad_3058), UniProt A6WCI3, EC 4.3.3.6, 3.5.1.2
  aldehydo-D-ribose 5-phosphate + D-glyceraldehyde 3-phosphate + L-glutamine = pyridoxal 5'-phosphate + L-glutamate + phosphate + 3 H2O + H(+) [RHEA:31507]
  L-glutamine + H2O = L-glutamate + NH4(+) [RHEA:15889]
  Function: Catalyzes the hydrolysis of glutamine to glutamate and ammonia as part of the biosynthesis of pyridoxal 5'-phosphate. The resulting ammonia molecule is channeled to the active site of PdxS.
  Evidence for the pathway: by sequence model

Pathway: pyridoxal 5'-phosphate biosynthesis (cofactor biosynthesis) in Kineococcus radiotolerans (strain ATCC BAA-149 / DSM 14245 / SRS30216).
